Caption: Calcium (Ca2+)–calcineurin–nuclear factor of an activated T cell (NFAT) signaling pathway as a novel therapeutic target. Orai1 is a plasma membrane protein with four transmembrane segments. Stromal interaction molecule 1 (STIM1) is a single-pass transmembrane protein located in the endoplasmic reticulum (ER). The increase in intracellular Ca2+ concentration by Ca2+ entry through Ca2+ release-activated Ca2+ (CRAC)/Orai1 induces the phosphatase calcineurin. As a result, the activated calcineurin dephosphorylates several serine residues of the NFAT. The NFAT then translocates to the nucleus where it binds to DNA and regulates target gene expression. Some ions or small molecules, including La3+, SKF96365, and 2-ABP, are able to inhibit the CRAC channel. Again, already-commercialized cyclosporine A and tacrolimus inhibit calcineurin. Since dysregulated Ca2+signaling is involved in the pathogenesis of autoimmune diseases, intervention of Ca2+signaling in store-operated Ca2+ entry (SOCE) through the Orai1–STIM1 pathway may be a promising approach to control autoimmune diseases.
Paper: The Role of Calcium–Calcineurin–NFAT Signaling Pathway in Health and Autoimmune Diseases. Yune-Jung Park, et al. Front Immunol. 2020;11:195. PMC7075805, F3
Pathway figure: Calcium (Ca2+)–calcineurin–nuclear factor of an activated T cell (NFAT) signaling pathway as a novel therapeutic target
